Causal activity model. Organism: Saccharomyces cerevisiae S288C.

1. protein binding, enabled by KEL1 [direct assay: PMID 34965431]
   input: STE2 [PMID 34965431]; FUS3 [PMID 34965431]
   occurs in: cytoplasm [PMID 34965431]

Gene products: FUS3, KEL1, STE2

Model: enabled by KEL1 Scer